Staphyloxanthin biosynthesis in Staphylococcus aureus (strain N315)

Class: Carotenoid biosynthesis

Sub-pathway: staphyloxanthin from farnesyl diphosphate
Step 1 of 5: 4,4'-diapophytoene synthase, gene crtM (SA2349), UniProt Q7A3E1, EC 2.5.1.96
  2 (2E,6E)-farnesyl diphosphate = 15-cis-4,4'-diapophytoene + 2 diphosphate [RHEA:31547]
  Cofactors: Mg(2+)
  Evidence for the pathway: by similarity
Step 2 of 5: 4,4'-diapophytoene desaturase (4,4'-diaponeurosporene-forming), gene crtN (SA2348), UniProt Q7A3E2, EC 1.3.8.-
  15-cis-4,4'-diapophytoene + 3 FAD + 3 H(+) = all-trans-4,4'-diaponeurosporene + 3 FADH2 [RHEA:42800]
  Evidence for the pathway: by similarity
Step 3 of 5: 4,4'-diaponeurosporene oxygenase, gene crtP (SA2351), UniProt Q7A3D9, EC 1.14.99.-
  all-trans-4,4'-diaponeurosporene + 2 AH2 + 2 O2 = 4,4'-diaponeurosporenal + 2 A + 3 H2O [RHEA:56104]
  Cofactors: FAD
  Evidence for the pathway: by similarity
Step 4 of 5: 4,4'-diaponeurosporenoate glycosyltransferase, gene crtQ (SA2350), UniProt Q7A3E0, EC 2.4.1.-
  Location: Cell membrane; Multi-pass membrane protein
  Function: Catalyzes the glycosylation of 4,4'-diaponeurosporenoate, i.e. the esterification of glucose at the C1'' position with the carboxyl group of 4,4'-diaponeurosporenic acid, to form glycosyl-4,4'-diaponeurosporenoate. This is a step in the biosynthesis of staphyloxanthin, an orange pigment present in most staphylococci strains (By similarity).
Step 5 of 5: Glycosyl-4,4'-diaponeurosporenoate acyltransferase, gene crtO (SA2352), UniProt Q7A3D8, EC 2.3.1.-
  Location: Cell membrane; Single-pass membrane protein
  Function: Catalyzes the acylation of glycosyl-4,4'-diaponeurosporenoate, i.e. the esterification of glucose at the C6'' position with the carboxyl group of the C(15) fatty acid 12-methyltetradecanoic acid, to yield staphyloxanthin. This is the last step in the biosynthesis of this orange pigment, present in most staphylococci strains (By similarity).
